A drug

Properties
- Formula: (C21H41N7O12)2. 3H2SO4
- Exact mass: 1460.4648
- Mol weight: 1461.4153

Efficacy
- Antibacterial, Protein biosynthesis inhibitor

Targets
- 30S ribosomal subunit

Pathways of the targets
- Ribosome (ko03010)

Interactions
- Drug interaction

Class
- Antibacterial
- DG01447  Aminoglycoside antibiotic

Name of this drug: Dihydrostreptomycin sulfate (USP)
KEGG drug D02512

Classification
- Anatomical Therapeutic Chemical (ATC) classification > S SENSORY ORGANS > S01 OPHTHALMOLOGICALS > S01A ANTIINFECTIVES > S01AA Antibiotics > S01AA15 Dihydrostreptomycin
- Drug groups > Antibacterial > DG01447  Aminoglycoside antibiotic > DG01122  Dihydrostreptomycin
- Antimicrobials > Antibacterials > Protein biosynthesis inhibitor > Aminoglycoside

Comment
- ATC code: S01AA15
- Chemical structure group: DG01122

Cross-references
- CAS: 5490-27-7
- PubChem: 17396686
- LigandBox: D02512
- NIKKAJI: J252.783I
